nickel chloride (part 2 of 3)
Homo sapiens, Comparative Toxicogenomics Database, MeSH C022838

- nickel chloride promotes the reaction [lipopolysaccharide, E. coli O26-B6 results in increased expression of HMOX1 mRNA] (PMID 23090859)
- 3-(4-methylphenylsulfonyl)-2-propenenitrile inhibits the reaction [nickel chloride results in increased expression of ICAM1 protein] (PMID 24080332)
- ethyl 6-(N-(2-chloro-4-fluorophenyl)sulfamoyl)cyclohex-1-ene-1-carboxylate inhibits the reaction [nickel chloride results in increased expression of ICAM1 protein] (PMID 24080332)
- MYD88 mutant form inhibits the reaction [nickel chloride results in increased expression of ICAM1 protein] (PMID 24080332)
- [nickel chloride results in increased phosphorylation of NFKBIA protein] inhibits the reaction [nickel chloride results in increased expression of ICAM1 protein] (PMID 24080332)
- Nicotine inhibits the reaction [nickel chloride results in increased expression of IFI27 mRNA] (PMID 37951547)
- [nickel chloride co-treated with Nicotine] results in increased expression of IFI6 mRNA (PMID 37951547)
- [nickel chloride co-treated with Nicotine] results in increased expression of IFITM1 mRNA (PMID 37951547)
- nickel chloride inhibits the reaction [[Ionomycin co-treated with Tetradecanoylphorbol Acetate] results in increased activity of IFNG promoter] (PMID 21569788)
- [nickel chloride co-treated with Lipopolysaccharides] results in increased secretion of IGF1 protein (PMID 18437699)
- chrysin inhibits the reaction [nickel chloride results in increased phosphorylation of IKBKB protein] (PMID 30016632)
- ethyl 6-(N-(2-chloro-4-fluorophenyl)sulfamoyl)cyclohex-1-ene-1-carboxylate inhibits the reaction [nickel chloride results in increased phosphorylation of IKBKB protein] (PMID 30016632)
- IKBKB gene mutant form inhibits the reaction [nickel chloride results in decreased expression of TP63 mRNA alternative form] (PMID 21466819)
- Quercetin inhibits the reaction [nickel chloride results in increased phosphorylation of IKBKB protein] (PMID 30016632)
- SC 514 inhibits the reaction [nickel chloride results in increased phosphorylation of IKBKB protein] (PMID 30016632)
- Apigenin inhibits the reaction [nickel chloride results in increased expression of IL10 protein] (PMID 30016632)
- chrysin inhibits the reaction [nickel chloride results in increased expression of IL10 protein] (PMID 30016632)
- Curcumin inhibits the reaction [nickel chloride results in increased expression of IL10 protein] (PMID 30016632)
- Luteolin inhibits the reaction [nickel chloride results in increased expression of IL10 protein] (PMID 30016632)
- Quercetin inhibits the reaction [nickel chloride results in increased expression of IL10 protein] (PMID 30016632)
- [nickel chloride co-treated with Lipopolysaccharides] results in increased secretion of IL15 protein (PMID 18437699)
- [nickel chloride co-treated with Lipopolysaccharides] results in increased secretion of IL1A protein (PMID 18437699)
- 3-(4-methylphenylsulfonyl)-2-propenenitrile inhibits the reaction [[nickel chloride results in increased abundance of Nickel] which results in increased expression of IL1B protein] (PMID 31943712)
- Apigenin inhibits the reaction [nickel chloride results in increased expression of IL1B protein] (PMID 30016632)
- chrysin inhibits the reaction [nickel chloride results in increased expression of IL1B protein] (PMID 30016632)
- Curcumin inhibits the reaction [nickel chloride results in increased expression of IL1B protein] (PMID 30016632)
- [Lipopolysaccharides co-treated with nickel chloride] results in increased secretion of IL1B protein (PMID 24158569)
- Luteolin inhibits the reaction [nickel chloride results in increased expression of IL1B protein] (PMID 30016632)
- MitoTEMPO inhibits the reaction [[Tetradecanoylphorbol Acetate co-treated with nickel chloride] results in increased secretion of IL1B protein] (PMID 24158569)
- [nickel chloride co-treated with Lipopolysaccharides] results in increased secretion of IL1B protein (PMID 18437699)
- nickel chloride promotes the reaction [lipopolysaccharide, E. coli O26-B6 results in increased expression of IL1B mRNA] (PMID 23090859)
- [nickel chloride results in increased abundance of Nickel] which results in increased expression of IL1B protein (PMID 31943712)
- Quercetin inhibits the reaction [nickel chloride results in increased expression of IL1B protein] (PMID 30016632)
- Resveratrol inhibits the reaction [[nickel chloride results in increased abundance of Nickel] which results in increased expression of IL1B protein] (PMID 31943712)
- Sodium inhibits the reaction [[Tetradecanoylphorbol Acetate co-treated with nickel chloride] results in increased secretion of IL1B protein] (PMID 24158569)
- [Tetradecanoylphorbol Acetate co-treated with nickel chloride] results in increased secretion of IL1B protein (PMID 24158569)
- tyrosyl-valyl-alanyl-aspartic acid fluoromethyl ketone inhibits the reaction [[Tetradecanoylphorbol Acetate co-treated with nickel chloride] results in increased secretion of IL1B protein] (PMID 24158569)
- [nickel chloride co-treated with Lipopolysaccharides] results in increased secretion of IL2 protein (PMID 18437699)
- nickel chloride inhibits the reaction [[Ionomycin co-treated with Tetradecanoylphorbol Acetate] results in increased activity of IL2 promoter] (PMID 21569788)
- nickel chloride promotes the reaction [lipopolysaccharide, E. coli O26-B6 results in increased expression of IL36B mRNA] (PMID 23090859)
- [nickel chloride co-treated with Lipopolysaccharides] results in increased secretion of IL4 protein (PMID 18437699)
- [nickel chloride co-treated with Lipopolysaccharides] results in increased secretion of IL5 protein (PMID 18437699)
- Apigenin inhibits the reaction [nickel chloride results in increased expression of IL6 protein] (PMID 30016632)
- chrysin inhibits the reaction [nickel chloride results in increased expression of IL6 protein] (PMID 30016632)
- Curcumin inhibits the reaction [nickel chloride results in increased expression of IL6 protein] (PMID 30016632)
- Luteolin inhibits the reaction [nickel chloride results in increased expression of IL6 protein] (PMID 30016632)
- nickel chloride promotes the reaction [lipopolysaccharide, E. coli O26-B6 results in increased expression of IL6 mRNA] (PMID 23090859)
- [nickel chloride results in increased abundance of Nickel] which results in increased expression of IL6 mRNA (PMID 31943712)
- Quercetin inhibits the reaction [nickel chloride results in increased expression of IL6 protein] (PMID 30016632)
- Resveratrol inhibits the reaction [[nickel chloride results in increased abundance of Nickel] which results in increased expression of IL6 mRNA] (PMID 31943712)
- IRF3 protein inhibits the reaction [nickel chloride results in decreased expression of TP63 mRNA alternative form] (PMID 21466819)
- [nickel chloride co-treated with Nicotine] results in increased expression of IRF6 mRNA (PMID 37951547)
- [nickel chloride co-treated with Nicotine] results in increased expression of IRF8 mRNA (PMID 37951547)
- [nickel chloride co-treated with Nicotine] results in increased expression of ISG20 mRNA (PMID 37951547)
- Ascorbic Acid inhibits the reaction [nickel chloride results in increased expression of KDM3A mRNA] (PMID 22318714)
- Ascorbic Acid inhibits the reaction [nickel chloride results in increased expression of KDM3A protein] (PMID 22318714)
- [nickel chloride co-treated with Lipopolysaccharides] results in increased secretion of KITLG protein (PMID 18437699)
- 2-amino-3-(4'-N,N-bis(2-chloroethyl)amino)phenylpropionic acid N-oxide inhibits the reaction [nickel chloride results in increased expression of LDHA mRNA] (PMID 33596451)
- [nickel chloride co-treated with Lipopolysaccharides] results in increased secretion of LEP protein (PMID 18437699)
- nickel chloride results in increased activity of [TLR4 protein binds to LY96 protein] (PMID 25803856)
- nickel chloride promotes the reaction [Tretinoin results in increased expression of MAP2 mRNA] (PMID 25614230)
- ethyl 6-(N-(2-chloro-4-fluorophenyl)sulfamoyl)cyclohex-1-ene-1-carboxylate inhibits the reaction [nickel chloride results in increased phosphorylation of MAPK1 protein] (PMID 25045119)
- [nickel chloride results in increased abundance of Nickel] which results in increased phosphorylation of MAPK1 protein (PMID 30724446)
- Nifedipine inhibits the reaction [nickel chloride results in increased phosphorylation of MAPK1 protein] (PMID 25045119)
- ethyl 6-(N-(2-chloro-4-fluorophenyl)sulfamoyl)cyclohex-1-ene-1-carboxylate inhibits the reaction [nickel chloride results in increased phosphorylation of MAPK3 protein] (PMID 25045119)
- [nickel chloride results in increased abundance of Nickel] which results in increased phosphorylation of MAPK3 protein (PMID 30724446)
- Nifedipine inhibits the reaction [nickel chloride results in increased phosphorylation of MAPK3 protein] (PMID 25045119)
- benzoylcarbonyl-aspartyl-glutamyl-valyl-aspartyl-fluoromethyl ketone promotes the reaction [nickel chloride results in increased phosphorylation of MAPK8 protein] (PMID 38104653)
- benzyloxycarbonylvalyl-alanyl-aspartyl fluoromethyl ketone inhibits the reaction [nickel chloride results in increased phosphorylation of MAPK8 protein] (PMID 38104653)
- TP53 protein affects the reaction [nickel chloride results in increased expression of MCL1 mRNA] (PMID 23566959)
- TP53 protein affects the reaction [nickel chloride results in increased expression of MDM2 mRNA] (PMID 23566959)
- 3-(4-methylphenylsulfonyl)-2-propenenitrile inhibits the reaction [nickel chloride results in increased expression of MIR21 mRNA] (PMID 26026961)
- 4-((3-bromophenyl)amino)-6,7-dimethoxyquinazoline inhibits the reaction [nickel chloride results in increased expression of MIR21 mRNA] (PMID 26026961)
- [nickel chloride results in increased expression of MIR21 mRNA] which results in decreased expression of RECK protein (PMID 26026961)
- [nickel chloride results in increased expression of MIR21 mRNA] which results in decreased expression of SPRY2 protein (PMID 26026961)
- chrysin inhibits the reaction [nickel chloride results in increased expression of and results in increased activity of MMP9 protein] (PMID 30016632)
- ethyl 6-(N-(2-chloro-4-fluorophenyl)sulfamoyl)cyclohex-1-ene-1-carboxylate inhibits the reaction [nickel chloride results in increased expression of and results in increased activity of MMP9 protein] (PMID 30016632)
- nickel chloride results in increased expression of and results in increased activity of MMP9 protein (PMID 30016632)
- Quercetin inhibits the reaction [nickel chloride results in increased expression of and results in increased activity of MMP9 protein] (PMID 30016632)
- SC 514 inhibits the reaction [nickel chloride results in increased expression of and results in increased activity of MMP9 protein] (PMID 30016632)
- [nickel chloride co-treated with Nicotine] results in increased expression of MX1 mRNA (PMID 37951547)
- chrysin inhibits the reaction [nickel chloride results in increased expression of MYD88 mRNA] (PMID 30016632)
- chrysin inhibits the reaction [nickel chloride results in increased expression of MYD88 protein] (PMID 30016632)
- ethyl 6-(N-(2-chloro-4-fluorophenyl)sulfamoyl)cyclohex-1-ene-1-carboxylate inhibits the reaction [nickel chloride results in increased expression of MYD88 protein] (PMID 30016632)
- Quercetin inhibits the reaction [nickel chloride results in increased expression of MYD88 mRNA] (PMID 30016632)
- Quercetin inhibits the reaction [nickel chloride results in increased expression of MYD88 protein] (PMID 30016632)
- [nickel chloride co-treated with Nicotine] results in increased expression of NCAM1 mRNA (PMID 37951547)
- nickel chloride promotes the reaction [Tretinoin results in increased expression of NCAM1 mRNA] (PMID 25614230)
- nickel chloride promotes the reaction [Tretinoin results in increased expression of NCAM1 protein] (PMID 25614230)
- [nickel chloride co-treated with VHL protein] results in increased expression of NDRG1 mRNA (PMID 12767066)
- Acetylcysteine inhibits the reaction [nickel chloride results in increased expression of NFE2L2 protein] (PMID 16806455)
- lipopolysaccharide A promotes the reaction [nickel chloride affects the localization of NFE2L2 protein] (PMID 16806455)
- Lipopolysaccharides promotes the reaction [nickel chloride results in increased expression of NFE2L2 protein] (PMID 18437699)
- nickel chloride promotes the reaction [lipopolysaccharide A results in increased expression of NFE2L2 protein] (PMID 16806455)
- nickel chloride binds to and affects the localization of NFKB1 protein (PMID 23844176)
- [nickel chloride results in increased abundance of Nickel] which results in increased expression of NFKB1 protein (PMID 30724446)
- chrysin inhibits the reaction [nickel chloride results in increased phosphorylation of NFKBIA protein] (PMID 30016632)
- ethyl 6-(N-(2-chloro-4-fluorophenyl)sulfamoyl)cyclohex-1-ene-1-carboxylate inhibits the reaction [nickel chloride results in increased phosphorylation of NFKBIA protein] (PMID 24080332, 30016632)
- Quercetin inhibits the reaction [nickel chloride results in increased phosphorylation of NFKBIA protein] (PMID 30016632)
- SC 514 inhibits the reaction [nickel chloride results in increased phosphorylation of NFKBIA protein] (PMID 30016632)
- nickel chloride inhibits the reaction [lipopolysaccharide, E. coli O26-B6 results in decreased expression of NLRP12 mRNA] (PMID 23090859)
- [nickel chloride results in increased abundance of Nickel] which results in increased expression of NLRP3 protein (PMID 31943712)
- Resveratrol inhibits the reaction [[nickel chloride results in increased abundance of Nickel] which results in increased expression of NLRP3 protein] (PMID 31943712)
- nickel chloride inhibits the reaction [lipopolysaccharide, E. coli O26-B6 results in decreased expression of NOD1 mRNA] (PMID 23090859)
- Acetylcysteine inhibits the reaction [nickel chloride results in decreased expression of NOS2 mRNA] (PMID 18830972)
- nickel chloride inhibits the reaction [fluoranthene results in increased expression of NOS3 protein] (PMID 15183461)
- nickel chloride inhibits the reaction [fluorene results in increased expression of NOS3 protein] (PMID 15183461)
- nickel chloride inhibits the reaction [naphthalene results in increased expression of NOS3 protein] (PMID 15183461)
- nickel chloride inhibits the reaction [Benzo(a)pyrene results in increased expression of NQO1 mRNA] (PMID 14645679)
- Acetylcysteine inhibits the reaction [cobaltous chloride promotes the reaction [nickel chloride results in increased cleavage of PARP1 protein]] (PMID 22172632)
- Acetylcysteine inhibits the reaction [nickel chloride promotes the reaction [cobaltous chloride results in increased cleavage of PARP1 protein]] (PMID 22172632)
- Acetylcysteine inhibits the reaction [nickel chloride results in increased cleavage of PARP1 protein] (PMID 22172632)
- benzyloxycarbonylvalyl-alanyl-aspartyl fluoromethyl ketone inhibits the reaction [nickel chloride results in increased cleavage of PARP1 protein] (PMID 38104653)
- cobaltous chloride promotes the reaction [nickel chloride results in increased cleavage of PARP1 protein] (PMID 22172632)
- nickel chloride promotes the reaction [cobaltous chloride results in increased cleavage of PARP1 protein] (PMID 22172632)
- [TP53 mutant form results in decreased susceptibility to nickel chloride] which results in decreased cleavage of PARP1 protein (PMID 23566959)
- [nickel chloride co-treated with Lipopolysaccharides] results in increased secretion of PDGFB protein (PMID 18437699)
- Estradiol promotes the reaction [nickel chloride results in increased expression of PGR mRNA] (PMID 12746304)
- Estradiol promotes the reaction [nickel chloride results in increased expression of PGR protein] (PMID 12746304)
- Fulvestrant inhibits the reaction [nickel chloride results in increased expression of PGR mRNA] (PMID 12746304)
- Fulvestrant inhibits the reaction [nickel chloride results in increased expression of PGR protein] (PMID 12746304)
- nickel chloride promotes the reaction [Estradiol results in increased expression of PGR mRNA] (PMID 12746304)
- nickel chloride promotes the reaction [Estradiol results in increased expression of PGR protein] (PMID 12746304)
- Cycloheximide promotes the reaction [nickel chloride results in increased expression of POU5F1 protein] (PMID 24497960)
- nickel chloride results in increased expression of and results in increased stability of POU5F1 protein (PMID 24497960)
- 3-(4-methylphenylsulfonyl)-2-propenenitrile inhibits the reaction [nickel chloride results in decreased expression of RECK protein] (PMID 26026961)
- 4-((3-bromophenyl)amino)-6,7-dimethoxyquinazoline inhibits the reaction [nickel chloride results in decreased expression of RECK protein] (PMID 26026961)
- chrysin inhibits the reaction [nickel chloride affects the localization of RELA protein] (PMID 30016632)
- nickel chloride affects the localization of and results in increased expression of RELA protein (PMID 26026961)
- Quercetin inhibits the reaction [nickel chloride affects the localization of RELA protein] (PMID 30016632)
- [nickel chloride co-treated with Nicotine] results in increased expression of RSAD2 mRNA (PMID 37951547)
- 2-amino-3-(4'-N,N-bis(2-chloroethyl)amino)phenylpropionic acid N-oxide inhibits the reaction [nickel chloride results in increased expression of SLC2A1 mRNA] (PMID 33596451)
- sodium bisulfide inhibits the reaction [nickel chloride results in increased expression of SMAD1 protein] (PMID 30055191)
- nickel chloride results in increased expression of and results in increased activity of SOD1 protein (PMID 26962057)
- [nickel chloride co-treated with Metformin] results in increased expression of SP1 protein (PMID 38050843)
- nickel chloride promotes the reaction [SP1 protein binds to TGFB1 promoter] (PMID 30055191)
- nickel chloride promotes the reaction [SP1 protein results in increased expression of TGFB1 protein] (PMID 30055191)
- sodium bisulfide inhibits the reaction [nickel chloride promotes the reaction [SP1 protein binds to TGFB1 promoter]] (PMID 30055191)
- 3-(4-methylphenylsulfonyl)-2-propenenitrile inhibits the reaction [nickel chloride results in decreased expression of SPRY2 protein] (PMID 26026961)
- 4-((3-bromophenyl)amino)-6,7-dimethoxyquinazoline inhibits the reaction [nickel chloride results in decreased expression of SPRY2 protein] (PMID 26026961)
- [nickel chloride results in increased abundance of Nickel] which results in increased expression of TET1 mRNA (PMID 34571076)
- [nickel chloride results in increased abundance of Nickel] which results in increased expression of TET2 mRNA (PMID 34571076)
- sodium bisulfide inhibits the reaction [nickel chloride results in increased expression of TGFB1 protein] (PMID 30055191)
- nickel chloride inhibits the reaction [Tretinoin results in increased expression of TH protein] (PMID 25614230)
- [nickel chloride co-treated with Lipopolysaccharides] results in increased secretion of THPO protein (PMID 18437699)
- chrysin inhibits the reaction [nickel chloride results in increased expression of TLR4 mRNA] (PMID 30016632)
- chrysin inhibits the reaction [nickel chloride results in increased expression of TLR4 protein] (PMID 30016632)
- ethyl 6-(N-(2-chloro-4-fluorophenyl)sulfamoyl)cyclohex-1-ene-1-carboxylate inhibits the reaction [nickel chloride results in increased expression of TLR4 mRNA] (PMID 30016632)
- ethyl 6-(N-(2-chloro-4-fluorophenyl)sulfamoyl)cyclohex-1-ene-1-carboxylate inhibits the reaction [nickel chloride results in increased expression of TLR4 protein] (PMID 30016632)
- Quercetin inhibits the reaction [nickel chloride results in increased expression of TLR4 mRNA] (PMID 30016632)
- Quercetin inhibits the reaction [nickel chloride results in increased expression of TLR4 protein] (PMID 30016632)
- Apigenin inhibits the reaction [nickel chloride results in increased expression of TNF protein] (PMID 30016632)
- benzyloxycarbonylvalyl-alanyl-aspartyl fluoromethyl ketone promotes the reaction [nickel chloride results in increased expression of TNF mRNA] (PMID 38104653)
- chrysin inhibits the reaction [nickel chloride results in increased expression of TNF protein] (PMID 30016632)
- Curcumin inhibits the reaction [nickel chloride results in increased expression of TNF protein] (PMID 30016632)
- lipopolysaccharide, E coli O55-B5 promotes the reaction [nickel chloride results in increased expression of TNF protein] (PMID 25803856)
- Luteolin inhibits the reaction [nickel chloride results in increased expression of TNF protein] (PMID 30016632)
- [nickel chloride results in increased abundance of Nickel] which results in increased expression of TNF mRNA (PMID 31943712)
- Quercetin inhibits the reaction [nickel chloride results in increased expression of TNF protein] (PMID 30016632)
- Resveratrol inhibits the reaction [[nickel chloride results in increased abundance of Nickel] which results in increased expression of TNF mRNA] (PMID 31943712)
- [nickel chloride results in decreased activity of TP53 protein] inhibits the reaction [TP53 protein binds to TP53 gene] (PMID 25446071, 25446071)
- [nickel chloride results in decreased activity of TP63 protein] inhibits the reaction [TP63 protein binds to TP53 gene] (PMID 25446071)
- [nickel chloride results in decreased activity of TP73 protein] inhibits the reaction [TP73 protein binds to TP53 gene] (PMID 25446071)
- nickel chloride results in increased phosphorylation of and results in increased activity of TP53 protein (PMID 23566959)
- TP53 mutant form results in decreased susceptibility to nickel chloride (PMID 23566959)
- [nickel chloride co-treated with Nicotine] results in increased expression of TRIM22 mRNA (PMID 37951547)
- lipopolysaccharide, Escherichia coli O111 B4 promotes the reaction [nickel chloride results in increased expression of TSLP protein] (PMID 24670797)
- nickel chloride promotes the reaction [lipopolysaccharide, Escherichia coli O111 B4 results in increased expression of TSLP protein] (PMID 24670797)
- 2-(2-amino-3-methoxyphenyl)-4H-1-benzopyran-4-one inhibits the reaction [[nickel chloride results in increased abundance of Nickel] which results in increased secretion of VEGFA protein] (PMID 30724446)
- 2-(4-morpholinyl)-8-phenyl-4H-1-benzopyran-4-one inhibits the reaction [[nickel chloride results in increased abundance of Nickel] which results in increased secretion of VEGFA protein] (PMID 30724446)
- AICA ribonucleotide inhibits the reaction [[nickel chloride results in increased abundance of Nickel] which results in increased secretion of VEGFA protein] (PMID 30724446)
- Cycloheximide promotes the reaction [nickel chloride results in increased expression of VEGFA mRNA] (PMID 8537383)
- [nickel chloride co-treated with VIP protein] results in increased secretion of VEGFA protein (PMID 16563610)
- [nickel chloride results in increased abundance of Nickel] which results in increased secretion of VEGFA protein (PMID 30724446)
- U 0126 inhibits the reaction [[nickel chloride results in increased abundance of Nickel] which results in increased secretion of VEGFA protein] (PMID 30724446)
- [nickel chloride co-treated with Nicotine] results in increased expression of XAF1 mRNA (PMID 37951547)

Effects on cell and tissue processes:
- nickel chloride results in increased activation of protein kinase B activity, in Lung, Epithelial Cells, Cell Line, Tumor (PMID 26026961)
- RECK protein inhibits the reaction [nickel chloride results in increased activation of protein kinase B activity], in Lung, Epithelial Cells, Cell Line, Tumor (PMID 26026961)
- [nickel chloride results in increased abundance of Nickel] which results in increased apoptotic body, in Bronchi, Epithelial Cells, Cell Line (PMID 31943712)
- [nickel chloride results in increased abundance of Nickel] which results in increased apoptotic chromosome condensation, in Bronchi, Epithelial Cells, Cell Line (PMID 31943712)
- Acetylcysteine inhibits the reaction [[nickel chloride results in increased abundance of Nickel] which results in increased apoptotic process], in Bronchi, Epithelial Cells, Cell Line (PMID 31943712)
- [nickel chloride results in increased abundance of Nickel] which results in increased apoptotic process, in Bronchi, Epithelial Cells, Cell Line (PMID 31943712)
- Resveratrol inhibits the reaction [[nickel chloride results in increased abundance of Nickel] which results in increased apoptotic process], in Bronchi, Epithelial Cells, Cell Line (PMID 31943712)
- nickel chloride inhibits the reaction [N-Formylmethionine Leucyl-Phenylalanine results in increased calcium ion import across plasma membrane], in Neutrophils, Cells, Cultured (PMID 8549643)
- Acetylcysteine inhibits the reaction [cobaltous chloride promotes the reaction [nickel chloride results in increased cell death]], in Lung, Cell Line (PMID 22172632)
- Acetylcysteine inhibits the reaction [nickel chloride promotes the reaction [cobaltous chloride results in increased cell death]], in Lung, Cell Line (PMID 22172632)
- Acetylcysteine inhibits the reaction [nickel chloride results in increased cell death], in Lung, Cell Line (PMID 22172632)
- [AKT1 protein results in decreased susceptibility to nickel chloride] which results in decreased cell death, in Lung, Cell Line, Transformed (PMID 23828460)
- [BCL2L1 protein results in decreased susceptibility to nickel chloride] which results in decreased cell death, in Lung, Cell Line, Transformed (PMID 23828460)
- [BCL2 protein results in decreased susceptibility to nickel chloride] which results in decreased cell death, in Lung, Cell Line, Transformed (PMID 23828460)
- [CAT protein results in decreased susceptibility to nickel chloride] which results in decreased cell death, in Lung, Cell Line, Transformed (PMID 23828460)
- cobaltous chloride promotes the reaction [nickel chloride results in increased cell death], in Lung, Cell Line (PMID 22172632)
- [Copper Sulfate co-treated with manganese chloride co-treated with Zinc Sulfate co-treated with lead acetate co-treated with Cadmium Chloride co-treated with methylmercuric chloride co-treated with nickel chloride co-treated with Zinc Sulfate] results in increased cell death, in Liver, Cell Line (PMID 26865462)
